RHEA:45416: 2-glyceryl-15-deoxy-Delta(12,14)-prostaglandin J2 + H2O = 15-deoxy-Delta(12,14)-prostaglandin J2 + glycerol + H(+)

Participants:
- 2-glyceryl-15-deoxy-Delta(12,14)-prostaglandin J2 [15-deoxy-Δ12,14-prostaglandin J2-2-glyceryl ester]: CHEBI:85238; formula C23H34O5, charge 0; SMILES CCCCC/C=C/C=C1/C(=O)C=C[C@@H]1C/C=C\CCCC(=O)OC(CO)CO
- H2O [water]: CHEBI:15377; formula H2O, charge 0; SMILES O
- 15-deoxy-Delta(12,14)-prostaglandin J2 [15-deoxy-Δ12,14-prostaglandin J2(1−)]: CHEBI:85236; formula C20H27O3, charge -1; SMILES CCCCC/C=C/C=C1/C(=O)C=C[C@@H]1C/C=C\CCCC(=O)[O-]
- glycerol: CHEBI:17754; formula C3H8O3, charge 0; SMILES OCC(O)CO
- H(+) [hydron]: CHEBI:15378; formula H, charge 1; SMILES [H+]
Reaction SMILES (left to right): CCCCC/C=C/C=C1/C(=O)C=C[C@@H]1C/C=C\CCCC(=O)OC(CO)CO.[H]O[H]>>CCCCC/C=C/C=C1/C(=O)C=C[C@@H]1C/C=C\CCCC(=O)[O-].OCC(O)CO.[H+]
Status: approved, chemically balanced.

Enzymes curated in Swiss-Prot (9 proteins, 6 organisms):
- Homo sapiens (Human): ABHD16A, Phosphatidylserine lipase ABHD16A (O95870; physiological direction left-to-right; experimental; PMID:25290914); MGLL, Monoglyceride lipase (Q99685; physiological direction left-to-right; experimental; PMID:24368842)
- Mus musculus (Mouse): Mgll, Monoglyceride lipase (O35678; physiological direction left-to-right; by similarity); Abhd16a, Phosphatidylserine lipase ABHD16A (Q9Z1Q2; physiological direction left-to-right; experimental; PMID:25290914)
- Bos taurus (Bovine): ABHD16A, Phosphatidylserine lipase ABHD16A (Q1JPD2; by similarity)
- Macaca fascicularis (Crab-eating macaque) (Cynomolgus monkey): ABHD16A, Phosphatidylserine lipase ABHD16A (Q4R8P0; by similarity)
- Pongo abelii (Sumatran orangutan) (Pongo pygmaeus abelii): ABHD16A, Phosphatidylserine lipase ABHD16A (Q5R6S0; by similarity)
- Rattus norvegicus (Rat): Abhd16a, Phosphatidylserine lipase ABHD16A (Q6MG55; by similarity); Mgll, Monoglyceride lipase (Q8R431; by similarity)

Literature: PMID:25290914, PMID:24368842
